A compound

## Properties
* Formula: C5H12N4O
* Exact mass: 144.1011
* Mol weight: 144.18

## Reactions
* L-Arginine + Oxygen <=> this compound + CO2 + H2O (R00559, EC 1.13.12.1)
* this compound + H2O <=> 4-Guanidinobutanoate + Ammonia (R03180, EC 3.5.1.4)

## Pathways
* Arginine and proline metabolism (map00330)
* Metabolic pathways (map01100)

Name of this compound: 4-Guanidinobutanamide
KEGG compound C03078

## Cross-references
* PubChem: 5976
* NIKKAJI: J9.619I
